miR-27b-3p and atrial fibrosis
Overexpression of miR-27b-3p Targeting Wnt3a Regulates the Signaling Pathway of Wnt/β-Catenin and Attenuates Atrial Fibrosis in Rats with Atrial Fibrillation. Xiangwei Lv, et al. Oxid Med Cell Longev. 2019;2019:5703764. PMC6501122, F10

The molecular mechanism diagram showed that miR-27b-3p played an important role in atrial fibrosis and the occurrence of AF by regulation of the signaling pathway of Wnt/β-Catenin through targeted Wnt3a.

Text mining of the figure suggests these Homo sapiens genes: WNT3A, GJA1, WNT6, WNT5B, WNT7B, WNT10B, WNT7A, WNT2B, WNT8A, WNT16, WNT11, WNT10A, WNT1, WNT8B, WNT3, WNT4, WNT2, WNT9A, WNT5A, WNT9B
